# St3gal2, ST3 beta-galactoside alpha-2,3-sialyltransferase 2 (Mus musculus)

Lipid-related gene in the LIPID MAPS Proteome Database (LMP000999). Gene ID 20444. UniProt Q11204.

Synonyms: AI429591; AW822065; ST3GalII; Siat5
Alternate names: CMP-N-acetylneuraminate-beta-galactosamide-alpha-2,3-sialyltransferase 2; SIAT4-B; ST3Gal II; ST3GalA.2; gal-NAc6S; alpha 2,3-ST 2; sialyltransferase 5; sialyltransferase 4B; beta-galactoside alpha-2,3-sialyltransferase 2; gal-beta-1,3-GalNAc-alpha-2,3-sialyltransferase
Map Location: 8 E1 8
EC Number: 2.4.99.4
Catalytic Activity: CMP-N-acetylneuraminate + beta-D-galactosyl- 1,3-N-acetyl-alpha-D-galactosaminyl-R = CMP + alpha-N- acetylneuraminyl-2,3-beta-D-galactosyl-1,3-N-acetyl-alpha-D- galactosaminyl-R.
Function: It may be responsible for the synthesis of the sequence NeuAc-alpha-2,3-Gal-beta-1,3-GalNAc- found in terminal carbohydrate groups of certain glycoproteins, oligosaccharides and glycolipids. SIAT4A and SIAT4B sialylate the same acceptor substrates but exhibit different Km values.
Pathway: Protein modification; protein glycosylation.
Ptm: The soluble form derives from the membrane form by proteolytic processing.
Similarity: Belongs to the glycosyltransferase 29 family. {ECO:0000305}.
Subcellular Location: Golgi apparatus, Golgi stack membrane; Single-pass type II membrane protein. Secreted. Note=Membrane- bound form in trans cisternae of Golgi. Secreted into the body fluid.
Tissue Specificity: Strongly expressed in brain and liver and to a lesser extent in heart and kidney. Scarcely detectable in lung, pancreas, spleen and submaxillary gland.
KEGG pathways: Glycosaminoglycan biosynthesis - keratan sulfate; Glycosphingolipid biosynthesis - globo series; Mucin type O-Glycan biosynthesis
Reactome pathways: Keratan sulfate biosynthesis
GO function: beta-galactoside (CMP) alpha-2,3-sialyltransferase activity (IDA)
GO process: protein glycosylation (IDA); sialylation (IDA)
GO component: extracellular region (IEA); integral component of Golgi membrane (IEA)
Domains: Glycosyl transferase, family 29; Sialyltransferase